A drug

## Properties
* Formula: C6446H9954N1718O2026S46
* Exact mass: 145317.5838
* Mol weight: 145407.38
* Type: Monoclonal antibody

## Efficacy
* Antineoplastic

## Targets
* HGF

## Pathways of the targets
* Focal adhesion (hsa04510)
* Pathways in cancer (hsa05200)

The drug described above: Ficlatuzumab (USAN)
KEGG drug D10123

## Classification
* Target-based classification of drugs > Signaling molecules and receptors > Cytokines > Growth factors (RTK-binding) > HGF

## Cross-references
* CAS: 1174900-84-5
* PubChem: 135626841
